Organism: Arabidopsis thaliana

Receptors in cell-cell communication lists:
RGS1 (Regulator of G protein signaling 1): listed by PlantPhoneDB; from BIOGRID
RPS2 (Disease resistance protein RPS2): listed by PlantPhoneDB; from IntAct; from BIOGRID

Ligand: ESM1
Protein name: GDSL esterase/lipase ESM1